# NRP2
Organism: Homo sapiens
Identifier: O60462
Protein name: Neuropilin-2

Regulation collected from pathway and interaction resources:
- SEMA3F (Semaphorin-3F) activates NRP2 [CellPhoneDB, CellTalkDB, ELM, EMBRACE, Fantom5, HPMR, HPRD, ICELLNET, Ramilowski2015, SIGNOR, STRING, Wang, connectomeDB2020, iTALK; PMID 15721238, 9883722, 20387901, 25068647, 29067024, 99, 16816121]
- SEMA3C (Semaphorin-3C) activates NRP2 [CellPhoneDB, CellTalkDB, EMBRACE, Fantom5, HPMR, HPRD, ICELLNET, Ramilowski2015, SIGNOR, STRING, Wang, connectomeDB2020, iTALK; PMID 10196546, 9331348, 29067024, 93, 16816121]
- VEGFA (Vascular endothelial growth factor A, long form) activates NRP2 [CellPhoneDB, CellTalkDB, DIP, DLRP, ELM, Fantom5, HINT, HPRD, ICELLNET, Ramilowski2015, STRING, Wang, connectomeDB2020, iTALK; PMID 10748121, 26991001, 17595163, 11181169]
- VEGFC (Vascular endothelial growth factor C) activates NRP2 [CellTalkDB, ELM, EMBRACE, Fantom5, HPMR, ICELLNET, Ramilowski2015, SIGNOR, STRING, Wang, connectomeDB2020, iTALK; PMID 8612600, 25752543, 16621967, 16816121]
- PGF (Placenta growth factor) acts on NRP2 [CellPhoneDB, CellTalkDB, Cellinker, EMBRACE, Fantom5, HPRD, ICELLNET, Ramilowski2015, SPIKE, connectomeDB2020, iTALK; PMID 10748121, 12613545, 16189514]
- SEMA3B (Semaphorin-3B) activates NRP2 [CellTalkDB, Fantom5, HPRD, Ramilowski2015, SIGNOR, SPIKE, connectomeDB2020, iTALK; PMID 10196546, 25335892, 16189514]
- SEMA3A (Semaphorin-3A) acts on NRP2 [CellTalkDB, Cellinker, EMBRACE, Fantom5, Ramilowski2015, STRING, connectomeDB2020, iTALK; PMID 21059704, 26633812]
- SEMA3G (Semaphorin-3G) acts on NRP2 [CellTalkDB, EMBRACE, Fantom5, Ramilowski2015, STRING, connectomeDB2020, iTALK; PMID 27439112, 19887479]
- VEGFD (Vascular endothelial growth factor D) activates NRP2 [CellTalkDB, Cellinker, Fantom5, HPMR, Ramilowski2015, Wang, connectomeDB2020, iTALK; PMID 16816121, 9435229]
- FLT1 (Vascular endothelial growth factor receptor 1) acts on NRP2 [HPRD, PhosphoPoint; PMID 11278319]
- FLT4 (Vascular endothelial growth factor receptor 3) acts on NRP2 [Cellinker; PMID 32589946]
- NRG2 (Pro-neuregulin-2, membrane-bound isoform) acts on NRP2 [Cellinker; PMID 32589946]
- RARRES1 (Retinoic acid receptor responder protein 1) acts on NRP2 [Cellinker; PMID 32589946]
- SEMA3E (Semaphorin-3E) acts on NRP2 [Cellinker; PMID 20664165]
- SEMA4F (Semaphorin-4F) acts on NRP2 [CellTalkDB, Cellinker, EMBRACE, Fantom5, HPRD, Ramilowski2015, iTALK; PMID 9856463]
- NKX2-1 (Homeobox protein Nkx-2.1) represses transcription of NRP2 [GEREDB, Pavlidis2021; PMID 18786351, 18786357]
- NR2F2 (COUP transcription factor 2) induces transcription of NRP2 [ARACNe-GTEx, ExTRI, GEREDB, NTNU.Curated, Pavlidis2021, ReMap, DoRothEA confidence C; PMID 20364082, 22492355]
- AR (Androgen receptor) regulates transcription of NRP2 [HTRIdb; PMID 20610535]
- DLX1 (Homeobox protein DLX-1) represses transcription of NRP2 [ExTRI, NTNU.Curated; PMID 17259176]
- DLX2 (Homeobox protein DLX-2) represses transcription of NRP2 [ExTRI, NTNU.Curated; PMID 17259176]
- GATA2 (Endothelial transcription factor GATA-2) induces transcription of NRP2 [ExTRI, NTNU.Curated, PAZAR, DoRothEA confidence D; PMID 23892628]
- HIF1A (Hypoxia-inducible factor 1-alpha) represses transcription of NRP2 [ExTRI, NTNU.Curated; PMID 21610314]
- LMO2 (Rhombotin-2) induces transcription of NRP2 [ExTRI, NTNU.Curated; PMID 23892628]
- hsa-miR-331 targets the mRNA of NRP2 [miRTarBase; PMID 24142150, 27548144, 31807170]
- hsa-miR-146a-3p targets the mRNA of NRP2 [miRTarBase; PMID 33396906]
- hsa-miR-196a-5p targets the mRNA of NRP2 [miRTarBase; PMID 24681820]
- hsa-miR-200a-3p targets the mRNA of NRP2 [miRTarBase; PMID 38766528]
- Small molecules without a cited paper, each acts on NRP2: 30323 [CancerDrugsDB]
- Binding partners, no direction known: NRP1 [Adhesome, HPRD; PMID 9856463]; NRP2 [DIP, HINT, IntAct; PMID 17405859, 25752543, 17989695, 25315821, 26991001, 37134152]

Intercellular roles and location: adhesion, cell adhesion, cell surface, cell surface ligand, extracellular, intracellular, plasma membrane, plasma membrane transmembrane, receptor, receptor regulator, secreted, transmembrane, transmembrane predicted